Pathway figure: Schematic diagram for potential pharmacological mechanisms of MeBib
Paper: MeBib Suppressed Methamphetamine Self-Administration Response via Inhibition of BDNF/ERK/CREB Signal Pathway in the Hippocampus. Buyun Kim, et al. Biomol Ther (Seoul). 2020 Nov 1;28(6):519-526. PMC7585641, Fig. 5
Automatic matches of the figure's words to Homo sapiens gene names (unchecked): MAP2K1, MAP2K2, MAPK3, MAPK1, ATF2, CREB5, CREB3, CREB3L3, ATF1, CREB1, CREM, CREB3L2, CREB3L1, CREB3L4, BDNF
